Relations between molecules in a Homo sapiens pathway from PANTHER.
The pairs below are inferred automatically from reactions and complexes. Any citations are for those, not for the pair itself.

- ADAM10 changes the state of DLK1, DLL3; DLL4, JAG1, JAG2 [PMID 9244301, 10882063, 10958687, 12354787, 16738328, 17401372 and 4 more].
- ADAM17 changes the state of DLK1, DLL3; DLL4, JAG1, JAG2 [PMID 9244301, 10882063, 12354787, 16738328, 17401372, 19726682].
- FBXW7 changes the state of NOTCH1 [PMID 9389650, 11425854, 11461910, 11585921, 11818085, 12651094 and 2 more]; NOTCH2, NOTCH3 [PMID 9389650, 11585921, 11818085, 12651094, 14986688, 15288257]; NOTCH4 [PMID 9389650, 11585921, 11818085, 12651094, 14672936, 14986688 and 2 more].
- FUT8 changes the state of NOTCH1, NOTCH2, NOTCH3, NOTCH4.
- LFNG changes the state of DLK1, DLL3, DLL4, JAG1, JAG2; NOTCH1 [PMID 9187150, 9207795, 10734111, 10934472, 10935626, 10935637 and 4 more]; NOTCH2 [PMID 9187150, 9207795, 10734111, 10934472, 10935626, 10935637 and 5 more]; NOTCH3, NOTCH4 [PMID 9187150, 9207795, 10734111, 10935626, 10935637, 12464310 and 3 more].
- MFNG changes the state of DLK1, DLL3, DLL4, JAG2; JAG1 [PMID 12036964]; NOTCH1, NOTCH3, NOTCH4 [PMID 9187150, 9207795, 10935626, 10935637, 12464310, 14986688 and 1 more]; NOTCH2 [PMID 9187150, 9207795, 10935626, 10935637, 11346656, 12464310 and 2 more].
- Each of NOTCH1, NOTCH2, NOTCH3, NOTCH4 changes the state of CIR1, NCOR2, RBPJ, RBPJL.
- NUMB changes the state of NOTCH1 [PMID 10940313, 12682059, 18628966, 19567869]; NOTCH2, NOTCH3, NOTCH4.
- POFUT1 changes the state of NOTCH1 [PMID 11524432, 12486116, 12697902, 15692013, 18347015, 21464368]; NOTCH2, NOTCH3, NOTCH4 [PMID 11524432, 12486116, 15692013, 18347015, 21464368].
- NUMB controls transport of NOTCH1 [PMID 10940313, 12682059, 18628966, 19567869]; NOTCH2, NOTCH3, NOTCH4.
- fucose is consumed under control of FUT8, POFUT1.
- Found in complexes with one another: DLK1, JAG1, JAG2, NOTCH1.
- Found in complexes with one another: DLL3, JAG1, JAG2, NOTCH1.
- Found in complexes with one another: DLL4, JAG1, JAG2, NOTCH1.
- Found in complexes with one another: MAML1, NOTCH1, RBPJ [PMID 11390662, 11997524, 12374742, 12913000, 14681455, 15546612 and 3 more].
- Found in complexes with one another: MAML1, NOTCH1, RBPJL.
- Found in complexes with one another: DLL1, NOTCH1.
- Found in complexes with one another: DLK1, JAG1, JAG2, NOTCH2.
- Found in complexes with one another: DLL3, NOTCH2.
- Found in complexes with one another: DLL4, NOTCH2.
- Found in complexes with one another: MAML1, NOTCH2, RBPJ.
- Found in complexes with one another: NOTCH2, RBPJL.
- Found in complexes with one another: DLL1, NOTCH2 [PMID 9244302].
- Found in complexes with one another: DLK1, JAG1, JAG2, NOTCH3.
- Found in complexes with one another: DLK1, JAG1, JAG2, NOTCH4.
- Found in complexes with one another: DLL3, NOTCH3.
- Found in complexes with one another: DLL4, NOTCH3.
- Found in complexes with one another: MAML1, NOTCH3, RBPJ.
- Found in complexes with one another: NOTCH3, RBPJL.
- Found in complexes with one another: DLL3, NOTCH4.
- Found in complexes with one another: DLL4, NOTCH4.
- Found in complexes with one another: MAML1, NOTCH4, RBPJ.
- Found in complexes with one another: NOTCH4, RBPJL.
- Found in complexes with one another: CIR1, RBPJ.
- Found in complexes with one another: NCOR2, RBPJ [PMID 9694793, 11509665].
- Found in complexes with one another: CIR1, RBPJL.
- Found in complexes with one another: NCOR2, RBPJL.
- Found in complexes with one another: APH1B, NCSTN, PSENEN [PMID 10206645, 12740439, 12794186, 14681455, 15274632, 15286082 and 4 more].
- Found in complexes with one another: NCSTN, PSEN1 [PMID 12297508, 12740439, 12794186, 15274632, 15286082, 15890777 and 2 more].
- Found in complexes with one another: CUL1, FBXW7 [PMID 11565034, 11585921, 14681455, 15520277, 17298674, 24298052 and 2 more].

Genes (28): ADAM10, ADAM17, APH1B, CIR1, CUL1, DLK1, DLL1, DLL3, DLL4, FBXW7, FUT8, JAG1, JAG2, LFNG, MAML1, MFNG, NCOR2, NCSTN, NOTCH1, NOTCH2, NOTCH3, NOTCH4, NUMB, POFUT1, PSEN1, PSENEN, RBPJ, RBPJL
Small molecules (1): fucose

Pathway: Notch signaling pathway